AKAP1 (Homo sapiens): relations recorded in Comparative Toxicogenomics Database
This database curates links between chemicals and genes. Its gene-to-gene pairs are inferred by rule, often only because both genes are linked to the same chemical, so the cited papers may not show a direct effect.

AKAP1 has its expression controlled by ESR2 [PMID 19059307, 20404318]; NOG [PMID 27188386].
AKAP1 has its state changed by OGA.
AKAP1 is affected by 14-Deoxy-11,12-didehydroandrographolide [PMID 22101062]; 17beta-estradiol [PMID 14699072, 20404318, 22574217, 31614463, 31646340, 32145629]; 2-amino-14,16-dimethyloctadecan-3-ol [PMID 32044396]; FR900359 [PMID 37730182]; N(alpha)-methyl-L-tryptophan [PMID 31054353]; Silver [PMID 26014281]; acrolein [PMID 32699268]; all-trans-retinoic acid [PMID 15894607, 33167477]; alpha-pinene [PMID 32699268]; arsenite(3-) [PMID 31646340]; benzo[a]pyrene [PMID 27901495, 32234424]; benzo[a]pyrene diol epoxide I [PMID 20018196]; bisphenol A [PMID 33376534]; cadmium atom [PMID 31646340]; caffeine [PMID 35688186]; cisplatin [PMID 27392435]; cobalt dichloride [PMID 19320972]; copper(II) sulfate [PMID 19549813]; coumarin [PMID 35688186]; cyclosporin A [PMID 20106945, 25562108]; dorsomorphin [PMID 27188386]; doxorubicin [PMID 29803840]; entinostat [PMID 26272509, 27188386]; enzyme inhibitor [PMID 23301498]; ethyl methanesulfonate [PMID 23649840].
AKAP1 is affected by fulvestrant [PMID 31646340]; hexadecanoic acid [PMID 28073184]; methyl methanesulfonate [PMID 23649840]; nickel atom [PMID 25583101]; ozone [PMID 32699268]; paracetamol [PMID 25704631, 26690555, 29067470]; perfluorooctanoic acid [PMID 26879310]; raloxifene hydrochloride [PMID 14699072, 19059307]; ribonucleotide; tamoxifen [PMID 19059307]; trichostatin A [PMID 24935251]; uranium atom [PMID 15672453]; urethane [PMID 28818685]; valproic acid [PMID 23179753, 24935251, 25192806, 25979313, 28001369]; volatile organic compound [PMID 32699268].